EC 3.2.1.100: mannan 1,4-mannobiosidase (BRENDA)
Reaction: (1,4-beta-D-mannopyranosyl)n-1,4-beta-D-mannopyranose + H2O = (1,4-beta-D-mannopyranosyl)n-2-1,4-beta-D-mannopyranose + 4-O-beta-D-mannopyranosyl-beta-D-mannopyranose
Class: Hydrolases > Glycosylases > Glycosidases, i.e. enzymes that hydrolyse O- and S-glycosyl compounds
Synonyms: mannobiohydrolase, exo-1,4-beta-, exo-1,4-beta-mannobiohydrolase, exo-beta-mannanase, mannan 1,4-beta-mannobiosidase, XacMan2A
MetaCyc pathways: beta-(1,4)-mannan degradation

Protein in Aeromonas hydrophila: ssp. anaerogenes [Araki 1982]
Substrates and products in Aeromonas hydrophila: codium mannan + H2O -> mannobiose (product: sole product) [Araki 1982]; coffee mannan + H2O -> mannobiose (product: sole product) [Araki 1982]; mannobiosylmannitol + H2O -> mannobiose + mannitol [Araki 1982]; mannopentaose + H2O -> mannobiose + mannose [Araki 1982]; mannotetraose -> mannohexaose (transglycosylation) [Araki 1982]; mannotetraose + H2O -> mannobiose [Araki 1982]; mannotetraosylmannitol + H2O -> mannobiose + mannosylmannitol + ? [Araki 1982]; mannotriose + H2O -> mannobiose + mannose [Araki 1982]; mannotriose + mannose -> mannopentaose (transglycosylation) [Araki 1982]; not: mannobiose, p-nitrophenyl-beta-D-mannoside, konjac glucomannan, guar gum galactomannan [Araki 1982]
Inhibitors (-) in Aeromonas hydrophila: Ag+ (1 mM, complete inhibition) [Araki 1982]; Cu2+ (1 mM, complete inhibition) [Araki 1982]; EDTA (1 mM, 30-50% inhibition) [Araki 1982]; Fe3+ (1 mM, 30-50% inhibition) [Araki 1982]; Hg2+ (1 mM, complete inhibition) [Araki 1982]; p-chloromercuribenzoate (1 mM, 30-50% inhibition) [Araki 1982]; Pb2+ (1 mM, 30-50% inhibition) [Araki 1982]; Zn2+ (1 mM, 30-50% inhibition) [Araki 1982]
KM in Aeromonas hydrophila: 0.13 mM for Mannopentaose [Araki 1982]; 0.24 mM for Mannotetraose [Araki 1982]; 0.51 mM for mannobiose [Araki 1982]
Specific activity in Aeromonas hydrophila: 86.5 µmol/min/mg [Araki 1982]
Localisation in Aeromonas hydrophila: extracellular [Araki 1982]
Source tissue in Aeromonas hydrophila: culture medium [Araki 1982]
Molecular weight in Aeromonas hydrophila: 64000 Da (gel filtration) [Araki 1982]
pH optimum in Aeromonas hydrophila: 6 [Araki 1982]
Temperature optimum in Aeromonas hydrophila: 37 °C (assay at) [Araki 1982]
pH stability in Aeromonas hydrophila: 5-8.5 (20°C, 20 h) [Araki 1982]
Thermal stability in Aeromonas hydrophila: 45 °C (15 min, stable below) [Araki 1982]; 55 °C (15 min, complete loss of activity) [Araki 1982]
Purification in Aeromonas hydrophila: F-25 [Araki 1982]

Protein in Xanthomonas citri: Q8PI23 [Domingues 2018]
Substrates and products in Xanthomonas citri: 4-nitrophenyl beta-D-mannopyranoside + H2O -> 4-nitrophenol + beta-D-mannopyranoside [Domingues 2018]; beta-mannan + H2O -> D-mannose + ? [Domingues 2018]; galactomannan + H2O -> D-mannose + ? [Domingues 2018]; mannobiose + H2O -> mannose + (increasing hydrolysis rates are observed from mannobiose to mannohexaose, indicating the preference for longer manno-oligosaccharides) [Domingues 2018]; mannohexaose + H2O -> D-mannose + ? (increasing hydrolysis rates are observed from mannobiose to mannohexaose, indicating the preference for longer manno-oligosaccharides) [Domingues 2018]; mannopentaose + H2O -> D-mannose + ? (increasing hydrolysis rates are observed from mannobiose to mannohexaose, indicating the preference for longer manno-oligosaccharides) [Domingues 2018]; mannotetraose + H2O -> D-mannose + ? (increasing hydrolysis rates are observed from mannobiose to mannohexaose, indicating the preference for longer manno-oligosaccharides) [Domingues 2018]; mannotriose + H2O -> mannobiose + D-mannose (increasing hydrolysis rates are observed from mannobiose to mannohexaose, indicating the preference for longer manno-oligosaccharides) [Domingues 2018]
KM in Xanthomonas citri: 4.2 mM for beta-mannan (pH 5.5, 40°C) [Domingues 2018]; 5.11 mM for mannohexaose (pH 5.5, 40°C) [Domingues 2018]
kcat in Xanthomonas citri: 12.53 s-1 for beta-mannan (pH 5.5, 40°C) [Domingues 2018]; 126.86 s-1 for mannohexaose (pH 5.5, 40°C) [Domingues 2018]
kcat/KM in Xanthomonas citri: 2.98 mM-1 s-1 for beta-mannan (pH 5.5, 40°C) [Domingues 2018]; 24.82 mM-1 s-1 for mannohexaose (pH 5.5, 40°C) [Domingues 2018]
Molecular weight in Xanthomonas citri: 99480 Da (calculation from sequence) [Domingues 2018]
pH optimum in Xanthomonas citri: 5.5 [Domingues 2018]
pH range in Xanthomonas citri: 5-7 (pH 5.0: about 70% of maximal activity, pH 7.0: about 45% of maximal activity) [Domingues 2018]
Temperature optimum in Xanthomonas citri: 40 °C [Domingues 2018]
Temperature range in Xanthomonas citri: 20-50 °C (20°C: about 40% of maximal activity, 50°C: about 40% of maximal activity) [Domingues 2018]
Thermal stability in Xanthomonas citri: 40 °C (4 h, about 50% loss of activity) [Domingues 2018]
Crystal structure in Xanthomonas citri: hanging-drop vapor-diffusion method at 18°C [Domingues 2018]
Cloning in Xanthomonas citri: overexpression in Escherichia coli BL21(DE3) [Domingues 2018]
Names used in Xanthomonas citri: exo-beta-mannanase [Domingues 2018]; XacMan2A [Domingues 2018]

Protein in Aeromonas hydrophila F-25: ssp. anaerogenes [Araki 1982]
Substrates and products in Aeromonas hydrophila F-25: codium mannan + H2O -> mannobiose (product: sole product) [Araki 1982]; mannopentaose + H2O -> mannobiose + mannose [Araki 1982]; mannotetraose + H2O -> mannobiose [Araki 1982]; mannotriose + H2O -> mannobiose + mannose [Araki 1982]; not: mannobiose, p-nitrophenyl-beta-D-mannoside, konjac glucomannan, guar gum galactomannan [Araki 1982]

References:
[Araki 1982] Araki, T.; Kitamikado, M. Purification and characterization of a novel exo-beta-mannanase from Aeromonas sp. F-25 (1982), J. Biochem., 91, 1181-1186.
[Domingues 2018] Domingues, M.N.; Souza, F.H.M.; Vieira, P.S.; de Morais, M.A.B.; Zanphorlin, L.M.; Dos Santos, C.R.; Pirolla, R.A.S.; Honorato, R.V.; de Oliveira, P.S.L.; Gozzo, F.C.; Murakami, M.T. Structural basis of exo-beta-mannanase activity in the GH2 family (2018), J. Biol. Chem., 293, 13636-13649 .